Relations of Homo sapiens LDHD in KEGG, through Pathway Commons
These relations were computed from reaction records, so a cited paper may support only one of the underlying steps.

LDHD catalyses a step that follows the step catalysed by ADH1A; ADH1B; ADH1C; ADH4; ADH5; ADH6; ADH7; AGXT; AKR1A1.
LDHD catalyses a step that precedes the step catalysed by ABAT; ADH1A; ADH1B; ADH1C; ADH4; ADH5; ADH6; ADH7; AGXT [PMID 6783036, 11955284, 12127981]; AKR1A1; BCAT2; TAT.